Reactions and enzymes of one metabolic pathway
- geraniol isomerase (EC 5.4.4.4); linalool isomerase (EC 5.4.4.8): geraniol = (3S)-linalool
   note: natural substrates
   ids: MetaCyc RXN-12336; BRENDA BR49509
- alcohol dehydrogenase (EC 1.1.1.1) [Homo sapiens ADH1A, ADH1B, ADH1C, ADH6, ADH7, ADH5; Mus musculus Adh1, Adh7, Adh5; Saccharomyces cerevisiae S288C ADH1, ADH2, ADH3, ADH4, ADH5, SFA1; Escherichia coli K-12 yiaY, adhE, adhP, eutG, frmA; Arabidopsis thaliana ADH1, At1g22430, At1g22440, At1g32780, At1g64710, At4g22110, At5g24760, At5g42250, ADH2]; geraniol dehydrogenase (NAD+) (EC 1.1.1.347); aryl-alcohol dehydrogenase (EC 1.1.1.90) [Homo sapiens ADH1B, ADH1C]: geraniol + NAD+ = geranial + NADH + H+
   note: natural substrates
   ids: MetaCyc RXN-11968; SABIO-RK 13273; BRENDA BR50498
- linalool dehydratase (EC 4.2.1.127): (3S)-linalool = myrcene + H2O
   note: natural substrates
   ids: MetaCyc RXN-12335; BRENDA BR49504
- aldehyde dehydrogenase (NAD+) (EC 1.2.1.3) [Homo sapiens ALDH1A1, ALDH1B1, ALDH3A2, ALDH3B2, ALDH7A1, ALDH9A1, ALDH2; Mus musculus Aldh1a1, Aldh1a7, Aldh1b1, Aldh3a2, Aldh3b2, Aldh3b3, Aldh7a1, Aldh9a1, Aldh2; Saccharomyces cerevisiae S288C ALD2, ALD3, HFD1; Arabidopsis thaliana ALDH22A1, ALDH2B4, ALDH2B7, ALDH2C4, ALDH3F1, ALDH3H1, ALDH3I1, ALDH7B4; Bacillus subtilis subsp. subtilis str. 168 ywdH, aldX, dhaS, aldY]; retinal dehydrogenase (EC 1.2.1.36) [Homo sapiens ALDH1A1, ALDH1A2, ALDH1A3, ALDH1B1, ALDH2; Mus musculus Aldh1a1, Aldh1a2, Aldh1a3, Aldh1b1, Aldh2]; geranial dehydrogenase (EC 1.2.1.86); farnesal dehydrogenase (EC 1.2.1.94) [Homo sapiens ALDH3A2; Mus musculus Aldh3a2]: geranial + H2O + NAD+ = geranate + NADH + H+
   note: natural substrates
   ids: KEGG R08086; MetaCyc RXN-11970; SABIO-RK 9881,9889; BRENDA BR50237
Gene names in square brackets are Swiss-Prot proteins with that EC number.

Pathway: beta myrcene degradation (MetaCyc pathway; reactions matched in BKMS-react)